Pathway figure: Schematic diagram depicting the pathway via which GC-A signaling inhibits cardiac hypertrophy
Paper: Natriuretic Peptide Signaling via Guanylyl Cyclase (GC)-A: An Endogenous Protective Mechanism of the Heart. Ichiro Kishimoto, et al. Curr Cardiol Rev. 2009 Jan;5(1):45-51. PMC2803288, Fig. (4)
Text mining of the figure suggests these Homo sapiens genes: RGS4, GCA, GC

Caption: Schematic diagram depicting the pathway via which GC-A signaling inhibits cardiac hypertrophy. Cardiac hypertrophic agonists such as Ang II, norepinephrine and endothelin-1 stimulate G-protein-coupled receptors (GPCR) and activate phospholipase C (PLC). Subsequent production of inositol triphosphate (IP3) leads to release of Ca2+ from intracellular stores in the sarcoplasmic reticulum (SR), which raises cytosolic Ca2+ to a level sufficient to activate the calmodulin-regulated phosphatase calcineurin. Once activated, calcineurin dephosphorylates the transcription factor nuclear factor of activated T cells (NFAT), which facilitates its nuclear translocation. NFAT and GATA then act cooperatively to activate transcription of the hypertrophic gene program, including the ANP and BNP genes. We propose that endogenous ANP and BNP exert their antihypertrophic effects by stimulating GC-A/PKG-mediated regulator of G protein signaling subtype 4 (RGS4) phosphorylation/activation, which leads RGS4 to associate with Gαq, thereby increasing the GTPase activity of Gαq. This in turn inhibits calcineurin-NFAT signaling and suppresses hypertrophy-related gene transcription. Adopted from reference [].
